Curated chemical-gene interactions, Comparative Toxicogenomics Database
Organism: Daphnia magna

The compound results in increased activity of protein:
- CAT (PMID 15907763)

Compound: Paraquat (MeSH D010269)
